Pathway figure: Proposed model for coordinated epigenetics regulation of ER isotype (ERA and ERB) expression dynamics in breast cancer
Paper: MicroRNAs and Epigenetics Strategies to Reverse Breast Cancer. Mohammad Mijanur Rahman, et al. Cells. 2019 Oct;8(10):1214. PMC6829616, Figure 2

Caption: Proposed model for coordinated epigenetics regulation of ER isotype (ERα and ERβ) expression dynamics in breast cancer. A reciprocal expression profile of ERα verses ERβ on ductal and lobular epithelial cells establishes initial low ERα: ERβ expression. The resultant ERα: ERβ sustains an ER cistrome supportive of normal cellular growth and proliferation. The original ERα: ERβ is set by several layers of epigenetic control; ERα promoter demethylation, ERα promoter acetylation, miRNA homeostasis, and ERβ2 induced proteasome degradation of ERα []. Neoplastic transformation moves the ERα: ERβ from low to high score which, in turn, results in ER cistrome shift favorable for neoplastic grow and proliferation. ERα promoter methylation, loss of ERβ2 assisted ERα level control, ERα promoter deacetylation and miRNA expression profile shift together lead to ERα down-regulation as the cells undergo neoplastic transformation. Though ERβ down-regulation contributes profoundly to the ERα:ERβ score, the exact epigenetic regulations of ERβ expression decrease are yet to be studied. However, the cancer cells acquire more aggressive cancerous phenotypes like estrogen-independent growth as the tumor proceeds through a malignant transformation pathway.
